microRNA: hsa-miR-4258
Species: Mus musculus
Database: miRTarBase
Content: experimentally tested microRNA to target interactions; genes are those of the organism named

Weak evidence from HITS-CLIP聽, PMID 24038734 (2):
Gmps, Tmem127
